Pathway figure: Diagram depicting the participation of RCAN1 in the CREB signaling pathway is shown
Paper: The Regulator of Calcineurin 1 (RCAN1/DSCR1) Activates the cAMP Response Element-binding Protein (CREB) Pathway. Seon Sook Kim, et al. J Biol Chem. 2011 Oct 28;286(43):37841-37848. PMC3199525, F6
Text mining of the figure suggests these Homo sapiens genes: ADCY1, PPP3CA, ADCY10, PRKAR1B, ADCY8, PRKAR2A, ADCY2, PRKAR2B, ADCY3, RCAN1, ADCY4, PRKAR1A, ADCY6, ADCY7, ADCY9, PRKACG, ADCY5, FOS, PPP3CB, PRKACB, PPP3CC, PRKACA, PPP3R2, PPP3R1

Caption: A diagram depicting the participation of RCAN1 in the CREB signaling pathway is shown.
